Curated chemical-gene interactions, Comparative Toxicogenomics Database
Organism: Homo sapiens

Effects on cell and tissue processes:
- [aristolochic acid I affects cellular metabolic process] which results in increased abundance of the compound, in Kidney, Cell Line (PMID 33212167)

Compound: glybuzole (MeSH C000878)
